Osteoblast differentiation and related diseases
Homo sapiens pathway, WikiPathways WP4787
Classified as: Robinow syndrome; Adams-Oliver syndrome; brachydactyly type A1; osteogenesis imperfecta; syndactyly type 1; osteoblast; bone disease pathway; osteocyte; campomelic dysplasia; autosomal dominant Robinow syndrome 1; brachydactyly; split hand-foot malformation 6; polydactyly; cleidocranial dysplasia; acrocapitofemoral dysplasia; chondrocyte; Pallister-Hall syndrome; bone disease

Taken from:
Building stronger bones: molecular regulation of the osteoblast lineage by Fanxin Long.
Osteoblast differentiation at a glance, Arkady Rutkovskiy, Kåre-Olav Stensløkken, Ingvar Jarle Vaage.
Development of the endochondral skeleton by Fanxin Long, David Ornitz.

Mesenchymal stem cells can give rise to 4 lineages by expressing corresponding transcriptional regulators: PPARg for adipogenic, MyoD for myogenic, Runx2 for osteoblastic, and Sox9 for chondrocytic lineages. In intramembranous ossification (osteogenesis in the scull and clavicles), preosteoblasts stem directly from mesenchymal stem cells, while in endochondral (osteogenesis of the axial skeleton and the limbs) a common osteo-chondro progenitor gives rise to both cell types.

Extracellular signals regulating osteoblast differentiation: Model is based on studies of the mouse limb skeleton. Osteoblasts differentiate from mesenchymal progenitors (MP) through distinct developmental stages marked by expression of key transcription factors including SOX9, RUNX2, and OSX. Mature osteoblasts (OB) can further differentiate to osteocytes (OCY) or bone lining cells (not depicted) or undergo apoptosis (not depicted).

Indian hedgehog (IHH) signaling is required for osteoblast differentiation during endochondral bone development. IHH binding to the receptor Patched homolog 1 (PTCH1) activates signaling through Smoothened (SMO), thereby inhibiting the generation of the proteolytically cleaved GLI3 repressor (GLI3R) and promoting the generation of the full-length GLI2 activator (GLI2A). Whereas derepression of GLI3R is sufficient to generate RUNX2+ cells, both derepression of GLI3R and activation of GLI2A are necessary for progression to the RUNX2+OSX+ stage. NOTCH signaling inhibits osteoblast differentiation. Following binding to their ligands, Jagged (JAG) or Delta-like (DLL), Notch receptors are proteolytically cleaved by the g-secretase complex, leading to release of the Notch intracellular domain (NICD) from the plasma membrane. NICD interacts with RBPJk and together they activate downstream target genes, including HES (Hairy and Enhancer of Split) and HEY (HES-related with YRPW motif) family transcription factors, ultimately leading to inhibition of osteoblast differentiation, seemingly at a stage before OSX activation.

WNT signaling promotes osteoblast differentiation. During b-catenin-dependent WNT signaling, b-catenin is stabilized following binding of WNT to its receptors Frizzled (FZD) and lipoprotein receptor-related protein 5 (LRP5) or LRP6, leading to the transcription of b-catenin target genes and ultimately stimulating progression from the RUNX2+ stage to the RUNX2+OSX+ stage, and from RUNX2+OSX+ cells to mature osteoblasts. WNTcan also signal independently of LRP5/6 and b-catenin through protein kinase Cd (PKCd), promoting progression to the RUNX2+OSX+ stage through an unknown mechanism.

Bone morphogenetic protein (BMP) signaling stimulates osteoblast differentiation and function. Binding of BMP2 or BMP4 to their receptors results in phosphorylation of SMAD1, SMAD5, or SMAD8. These can then form a complex with their partner, SMAD4, and enter the nucleus to regulate gene expression, ultimately promoting the transition to RUNX2+OSX+ cells and enhancing the function of mature osteoblasts; however, a direct role for SMAD signaling in osteoblast differentiation remains to be shown.

Fibroblast growth factor (FGF) signaling has diverse roles in osteoblast lineage cells. FGFs function by binding to cell surface Tyr kinase FGF receptors (FGFR1–FGFR4 in humans and mice), leading to the activation of multiple signaling modules. FGF signaling regulates preosteoblast proliferation and osteoblast differentiation, as well as the function of mature osteoblasts. However, the precise stages at which FGFs regulate proliferation and differentiation, and the intracellular signaling cascades responsible for each function, remain to be elucidated. BMPR, BMP receptor; MAPK, mitogen-activated protein kinase; PI3K, phosphoinositide 3-kinase; STAT1, signal transducer and activator of transcription 1.

Linked with a dotted arrow to the GeneProduct nodes are diseases caused by mutation in the respective gene.

Protein phosphorylation sites were added based on information from PhosphoSitePlus (R), www.phosphosite.org.

Steps of the pathway (the order is not curated; it follows the arrows of the diagram):
1. (WNT16, WNT3A, WNT7A, WNT10B, WNT6, WNT9B, WNT11, WNT7B, WNT10A, WNT2B, WNT5B, WNT8A, WNT1, WNT5A, WNT9A, WNT3, WNT4, WNT2, WNT8B) binds (LRP5, LRP6, FZD9, FZD6, FZD7, FZD4, FZD1, FZD8, FZD10, FZD2, FZD3, FZD5)
2. (LRP5, LRP6, FZD9, FZD6, FZD7, FZD4, FZD1, FZD8, FZD10, FZD2, FZD3, FZD5) is converted to CTNNB1
3. WNT3 leads to Tetraamelia syndrome 1 (dashed line)
4. (DLL1, JAG1, JAG2, DLL3, DLL4) binds (NOTCH1, NOTCH2, NOTCH3, NOTCH4)
5. (NOTCH1, NOTCH2, NOTCH3, NOTCH4) is converted to (HES2, HES3, HEY1, HES6, HEY2) (catalysed by RBPJ)
6. (WNT16, WNT3A, WNT7A, WNT10B, WNT6, WNT9B, WNT11, WNT7B, WNT10A, WNT2B, WNT8A, WNT1, WNT5A, WNT9A, WNT3, WNT4, WNT2, WNT8B, WNT5B) binds (FZD9, FZD6, FZD7, FZD4, FZD1, FZD8, FZD10, FZD2, FZD3, FZD5)
7. (FZD9, FZD6, FZD7, FZD4, FZD1, FZD8, FZD10, FZD2, FZD3, FZD5) is converted to PRKCD
8. WNT5A leads to Robinow syndrome, autosomal dominant 1 (dashed line)
9. WNT6 leads to Acropectorovertebral dysplasia (dashed line)
10. (FGF1, FGF10, FGF6, FGF2, FGF4, FGF3, FGF7, FGF8, FGF9, FGF5, FGF18) binds (FGFR1, FGFR3, FGFR2, FGFR4)
11. (FGFR1, FGFR3, FGFR2, FGFR4) stimulates Osteoblast (catalysed by (STAT1, PRKCI, PRKDC, PIK3C2A, PIK3R6, PRKCE, PIK3R3, PIK3R4, PIK3R5, PRKCH, PRKCG, PIK3C3, PRKCZ, PIK3CB, PIK3CA, PRKCA, PRKCB, PRKCD, PIK3CD, PRKCQ, PIK3C2B, PIK3C2G, PIK3CG, PIK3R2, PRKD1, PIK3R1, MAPK9, MAPK3, MAPK13, MAPK6, MAPK10, MAPK4, MAPK1, MAPK8, MAPK11, MAPK12, MAPK7, MAPK14))
12. Osteoblast is converted to Axial skeleton, extremities
13. Osteoblast is converted to Osteocyte
14. WNT1 leads to Osteogenesis imperfecta, type XV (dashed line)
15. WNT7A leads to Fibular aplasia or hypoplasia, femoral bowing and poly-, syn-, and oligodactyly; Ulna And fibula, absence of, with severe limb deficiency (dashed line)
16. DLL3 leads to Spondylocostal dysostosis 1, autosomal recessive (dashed line)
17. FGF9 leads to Multiple synostoses syndrome 3 (dashed line)
18. DLL4 leads to Adams-Oliver syndrome 6 (dashed line)
19. WNT10B leads to Split-hand/foot malformation 6 (dashed line)
20. WNT7A leads to Fibular aplasia or hypoplasia, femoral bowing and poly-, syn-, and oligodactyly; Ulna and fibula, absence of, with severe limb deficiency (dashed line)
21. BMP4 binds (BMPR1A, BMPR1B, BMPR2)
22. BMP2 leads to Brachydactyly, type A2 (dashed line)
23. BMP2 binds (BMPR1A, BMPR1B, BMPR2)
24. IHH leads to Acrocapitofemoral dysplasia; Chromosome 2q35 duplication syndrome; Brachydactyly, type A1 (dashed line)
25. IHH binds PTCH1
26. PTCH1 modifies SMO
27. SMO inhibits GLI3
28. SMO is converted to GLI2
29. GLI3 leads to Pallister-Hall syndrome; Polydactyly, preaxial IV; Greig cephalopolysyndactyly syndrome (dashed line)
30. FGFR1 leads to Pfeiffer syndrome; Osteoglophonic dysplasia; Hartsfield syndrome (dashed line)
31. LRP5 leads to Osteoporosis; Endosteal hyperostosis, autosomal dominant; Osteoporosis-pseudoglioma syndrome (dashed line)
32. NOTCH1 leads to Adams-Oliver syndrome 5 (dashed line)
33. FGFR2 leads to Pfeiffer syndrome; Apert Syndrome; Lacrimoauriculodentodigital syndrome; Beare-Stevenson cutis gyrata syndrome; Crouzon syndrome; Bent bone dysplasia syndrome (dashed line)
34. BMPR1B leads to Acromesomelic dysplasia, demirhan type; Brachydactyly, type A2 (dashed line)
35. NOTCH2 leads to Hajdu-Cheney syndrome (dashed line)
36. FGFR3 leads to Crouzon syndrome with acanthosis nigricans; Achondroplasia, severe, with developmental delay and acanthosis nigricans; Thanatophoric dysplasia, type I; Hypochondroplasia; Muenke syndrome; Achondroplasia; Camptodactyly, tall stature, and hearing loss syndrome; Thanatophoric dysplasia, type II (dashed line)
37. FZD2 leads to Omodysplasia 2 (dashed line)
38. PIK3CA leads to Congenital lipomatous overgrowth, vascular malformations, and epidermal nevi (dashed line)
39. SMAD1 is converted to SMAD1 {P at Ser465, P at Ser463} (catalysed by (BMPR1A, BMPR1B, BMPR2))
40. SMAD1 {P at Ser465, P at Ser463} is converted to SMAD4:SMAD1 {P at Ser465, P at Ser463} complex
41. SMAD5 is converted to SMAD5 {P at Ser463, P at Ser465} (catalysed by (BMPR1A, BMPR1B, BMPR2))
42. SMAD5 {P at Ser463, P at Ser465} is converted to SMAD4:SMAD5 {P at Ser463, P at Ser465} complex
43. SMAD9 is converted to SMAD9 {P at Ser465, P at Ser467} (catalysed by (BMPR1A, BMPR1B, BMPR2))
44. SMAD9 {P at Ser465, P at Ser467} is converted to SMAD4:SMAD9 {P at Ser467, P at Ser465} complex
45. RBPJ leads to Adams-Oliver syndrome 3 (dashed line)
46. SMAD4 leads to Myhre syndrome (dashed line)
47. SOX9 leads to Campomelic dysplasia (dashed line)
48. Mesenchymal progenitor / Mesenchymal stem cell is converted to Myogenic lineage (catalysed by MYOD1)
49. Mesenchymal progenitor / Mesenchymal stem cell leads to Osteo-chondro progenitor (catalysed by SOX9)
50. Mesenchymal progenitor / Mesenchymal stem cell leads to Preosteoblast (catalysed by RUNX2)
51. Mesenchymal progenitor / Mesenchymal stem cell is converted to Adipogenic lineage (catalysed by PPARG)
52. Osteo-chondro progenitor leads to Perichondral cell
53. Osteo-chondro progenitor leads to Chondroblast
54. Perichondral cell leads to SOX9+ (inhibited by GLI3)
55. SOX9+ leads to RUNX2+ (inhibited by (HES2, HES3, HEY1, HES6, HEY2); stimulated by GLI2)
56. SOX9+ is converted to Chondrocyte
57. RUNX2+ leads to RUNX2+, OSX+ (stimulated by PRKCD, CTNNB1)
58. RUNX2+ is converted to Chondrocyte (catalysed by Deletion of OSX)
59. RUNX2+, OSX+ leads to Osteoblast (stimulated by (FGFR1, FGFR3, FGFR2, FGFR4) (itself catalysed by (STAT1, PRKCI, PRKDC, PIK3C2A, PIK3R6, PRKCE, PIK3R3, PIK3R4, PIK3R5, PRKCH, PRKCG, PIK3C3, PRKCZ, PIK3CB, PIK3CA, PRKCA, PRKCB, PRKCD, PIK3CD, PRKCQ, PIK3C2B, PIK3C2G, PIK3CG, PIK3R2, PRKD1, PIK3R1, MAPK9, MAPK3, MAPK13, MAPK6, MAPK10, MAPK4, MAPK1, MAPK8, MAPK11, MAPK12, MAPK7, MAPK14)), CTNNB1)
60. RUNX2+, OSX+ is converted to Chondrocyte (catalysed by Deletion of beta-catenin gene)
61. Chondrocyte leads to Hypertrophic chondrocyte
62. Chondroblast leads to Chondrocyte
63. Preosteoblast is converted to Osteoblast
64. Osteoblast is converted to Calvarian bones, clavicles
65. RUNX2 leads to Metaphyseal dysplasia with maxillary hypoplasia with or without brachydactyly; Cleidocranial dysplasia (dashed line)

Gene products (118): HES2, BMPR1A, PTCH1, GLI3, SMO, DLL1, GLI2, FGFR1, HES3, HEY1, JAG1, JAG2, PRKCD, NOTCH1, RBPJ, BMP4, BMP2, IHH, SMAD1, LRP5, CTNNB1, MYOD1, LRP6, STAT1, DLL3, DLL4, NOTCH2, NOTCH3, NOTCH4, HES6, HEY2, BMPR1B, BMPR2, SMAD5, SMAD9, SMAD4, FGFR3, FGFR2, FGFR4, PPARG, RUNX2, SOX9, FZD9, FZD6, FZD7, FZD4, FZD1, FZD8, FZD10, FZD2, FZD3, FZD5, WNT16, WNT3A, WNT7A, WNT10B, WNT6, WNT9B, WNT11, WNT7B, WNT10A, WNT2B, WNT5B, WNT8A, WNT1, WNT5A, WNT9A, WNT3, WNT4, WNT2, WNT8B, PRKCI, PRKDC, PIK3C2A, PIK3R6, PRKCE, PIK3R3, PIK3R4, PIK3R5, PRKCH, PRKCG, PIK3C3, PRKCZ, PIK3CB, PIK3CA, PRKCA, PRKCB, PIK3CD, PRKCQ, PIK3C2B, PIK3C2G, PIK3CG, PIK3R2, PRKD1, PIK3R1, FGF1, FGF10, FGF6, FGF2, FGF4, FGF3, FGF7, FGF8, FGF9, FGF5, FGF18, MAPK9, MAPK3, MAPK13, MAPK6, MAPK10, MAPK4, MAPK1, MAPK8, MAPK11, MAPK12, MAPK7, MAPK14

Diagram labels: SOX9+ cells are bipotential; Endochondral ossification; Intramembranous
References:
- Long F (2011) Building strong bones: molecular regulation of the osteoblast lineage. Nat Rev Mol Cell Biol. PMID 22189423
- Long F et al. (2013) Development of the endochondral skeleton. Cold Spring Harb Perspect Biol. PMID 23284041
- Rutkovskiy A et al. (2016) Osteoblast Differentiation at a Glance. Med Sci Monit Basic Res. PMID 27667570
- Hornbeck PV et al. (2015) PhosphoSitePlus, 2014: mutations, PTMs and recalibrations. Nucleic Acids Res. PMID 25514926